# BSX
Organism: Homo sapiens
Identifier: Q3C1V8
Protein name: Brain-specific homeobox protein homolog

Regulation collected from pathway and interaction resources:
REST (RE1-silencing transcription factor) represses transcription of BSX [ENCODE-proximal, ExTRI, NTNU.Curated, Pavlidis2021; PMID 17944879]
SP1 (Transcription factor Sp1) induces transcription of BSX [ExTRI, NTNU.Curated; PMID 17944879]

Intercellular roles and location: intracellular
NetPath pathways: Ghrelin